Thiamine diphosphate biosynthesis in Marinomonas sp. (strain MWYL1)

Class: Cofactor biosynthesis

Member: Thiazole synthase, gene thiG (Mmwyl1_2389), UniProt A6VXY2, EC 2.8.1.10
  [ThiS sulfur-carrier protein]-C-terminal-Gly-aminoethanethioate + 2-iminoacetate + 1-deoxy-D-xylulose 5-phosphate = [ThiS sulfur-carrier protein]-C-terminal Gly-Gly + 2-[(2R,5Z)-2-carboxy-4-methylthiazol-5(2H)-ylidene]ethyl phosphate + 2 H2O + H(+) [RHEA:26297]
  Location: Cytoplasm
  Function: Catalyzes the rearrangement of 1-deoxy-D-xylulose 5-phosphate (DXP) to produce the thiazole phosphate moiety of thiamine. Sulfur is provided by the thiocarboxylate moiety of the carrier protein ThiS. In vitro, sulfur can be provided by H(2)S.
  Evidence for the pathway: by sequence model
